ZYCOV-D Drug Metabolism (SMP0130045)

Organism: Homo sapiens
Category: Metabolite Pathway / Metabolic

Compounds and other labels in the diagram
Amino acids; Protein